Caption: Regulation of LR development by various hormones and their crosstalk. Auxin via SLR4/ARF7-ARF9 signalling module promotes LR development. Auxin-induced expression of PRH1 is dependent on ARF7 and LBD29. PRH1 may promote LR development by regulating the expression of EXP genes that promote cell wall loosening. SLR4/ARF7-ARF9 signalling module also activates the expression of LBD16/ASL18 that are involved in the symmetry breaking of LR founder cells for LR initiation and primordium development. JA positively regulates lateral root formation by modulating auxin biosynthesis and homeostasis. JA induces the expression of ASA1 both through COI1 and ERF109. ERF109 also induces the expression of another auxin biosynthetic gene, YUC9. BR regulates lateral root development by interacting with auxin. At low concentration, BR modulates auxin transport and promotes lateral root development. CK negatively regulates LR initiation and development by inhibiting auxin carriers. Solid black arrows indicate confirmed pathway. Dotted arrow indicates pathways for which there is little or no evidence.
Paper: Understanding the Intricate Web of Phytohormone Signalling in Modulating Root System Architecture. Manvi Sharma, et al. Int J Mol Sci. 2021 Jun;22(11):5508. PMC8197090, F3
Pathway figure: Understanding the Intricate Web of Phytohormone Signalling in Modulating Root System Architecture
